P38 mitogen-activated protein kinases (MAPK) signaling pathway
Is p38 MAPK Associated to Drugs of Abuse-Induced Abnormal Behaviors?. Rana El Rawas, et al. Int J Mol Sci. 2020 Jul;21(14):4833. PMC7402127, Figure 1

Schematic representation of the p38 mitogen-activated protein kinases (MAPK) signaling pathway. A variety of extracellular signals, such as cellular stress and cytokines, can activate the p38 MAPK pathway. This leads to the initiation of MAPK phosphorylation cascade, in which MAPKKK phosphorylate the p38 MAPK-specific MAPKKs MKK3, MKK4, or MKK6. Subsequently, the four isoforms of p38 MAPK (α, β, δ, and γ) are phosphorylated, thereby activating various p38 MAPK substrates. Substrates can be transcription factors such as ATF2, CHOP, and MEF2C, protein kinases such as (MAPKAP)-2 as well as other proteins such as Cdc25 and GS. Phosphorylated substrates go on to elicit varied biological responses. The duration of signaling is controlled by phosphatases such as protein phosphatase 1; protein phosphatase 2A or MAPK phosphatase. Abbreviations: CHOP, CCAAT/enhancer-binding protein-homologous protein; MEF2C, myocyte enhancer factor 2C; (MAPKAP)-2, MAPK-activated protein; GS, Glycogen synthase.
